CueR regulon
Brucella melitensis 16M, RegPrecise 3

Biological process: Copper resistance
Effector: Copper ion, (Cu+)
Regulator family: MerR
Regulator locus tag: BMEI1729
Regulog: CueR - Rhizobiales
Regulator type: Transcription factor
Regulation mode: activator (repressor)
Size: 2 genes in 2 operons
Method: comparative genomics reconstruction; positions are relative to the first gene's start codon

Regulated operons:
Operon copA
  Site: ACCTTCCAACGGTTGGAAGGG at -77 (score 5.4)
  copA (BMEI1730): Copper-translocating P-type ATPase (EC 3.6.3.4)
Operon copZ
  Site: ACCTTGCCACGATGGGAAGCT at -59 (score 5.9)
  copZ (BMEI1032): Copper chaperone
